Curated chemical-gene interactions, Comparative Toxicogenomics Database (part 1 of 2)
Organism: Homo sapiens

The compound results in decreased expression of protein:
- ABCA1, APOE, CYP27A1 (PMID 16386711)
- CD14, ITGAM, ITGAX (PMID 18333374)
- CD40, CD83, CD86 (PMID 16387846)
- BCL2, MCL1 (PMID 16470222)
- CXCL8, PLAU (PMID 16410222)
- EDN1, TNFRSF1A (PMID 16360360)
- GCK, SLC2A2 (PMID 26616219)
- IL6, TNF (PMID 19171469)
- ADIPOQ (PMID 19651449)
- APOB (PMID 12172771)
- CD40LG (PMID 16368305)
- CRP (PMID 16025360)
- NFE2L2 (PMID 31423616)
- VCAM1 (PMID 17673219)

The compound results in increased expression of protein:
- CXCL8, ICAM1, SELE, VWF (PMID 19171469)
- RHOA, RHOB, RHOC (PMID 18172863)
- ADIPOQ, INS (PMID 19651449)
- BAK1, BAX (PMID 19935899)
- CYP3A4, NR1I2 (PMID 26616219)
- MDM2, TP53 (PMID 29630879)
- TLR2, TLR4 (PMID 16387846)
- AKR7A2 (PMID 38484826)
- CDKN1A (PMID 20876807)
- CDKN1B (PMID 16470222)
- NNMT (PMID 33073877)
- NOS3 (PMID 16410222)

The compound results in increased expression of mRNA:
- ANGPT2, HMOX1, NOS3 (PMID 16410222)
- BGLAP, BMP2, COL1A1 (PMID 17252541)
- AKR7A2, NFE2L2 (PMID 38484826)
- HMGCR, LDLR (PMID 10357840)
- CYP2B6 (PMID 15802384)
- FASN (PMID 11728391)
- ITGB1 (PMID 12500026)
- MIR145 (PMID 29630879)
- PON1 (PMID 15690306)
- PON2 (PMID 14592851)

The compound results in decreased expression of mRNA:
- ABCA1, APOE, CYP27A1 (PMID 16386711)
- CCL2, CXCL8, IL6 (PMID 12117737)
- MYC, PIK3CA (PMID 29630879)
- BCL2 (PMID 16470222)
- IL12A (PMID 12492458)
- MTTP (PMID 10357840)
- PPARA (PMID 21554872)
- THBS1 (PMID 16410222)
- VCAM1 (PMID 22245985)

The compound results in increased activity of protein:
- CASP8, CASP9 (PMID 15705602)
- CASP3 (PMID 16470222)
- CAT (PMID 17479860)
- LDLR (PMID 11728391)
- NR1I3 (PMID 15802384)
- PON1 (PMID 15324535)
- PON2 (PMID 14592851)
- PRKAA1 (PMID 33073877)

The compound results in decreased activity of protein:
- F2, F5 (PMID 16907931)
- ABCB11 (PMID 23956101)
- CYP3A4 (PMID 16029222)
- RHOA (PMID 16470222)
- SLCO1B1 (PMID 15616150)

The compound results in decreased secretion of protein:
- CXCL8, IL6, TNF (PMID 16387846)
- APOB (PMID 10357840)

The compound affects the expression of protein:
- IL2RA, TFRC (PMID 16387846)
- SOD2 (PMID 31423616)

The compound analog results in decreased activity of protein:
- ABCB1, ABCC2 (PMID 15616150)

The compound results in increased cleavage of protein:
- CASP3 (PMID 20876807)
- PARP1 (PMID 16470222)

The compound affects the localization of protein:
- CYCS (PMID 31423616)
- KPNA2 (PMID 34696514)

The compound results in increased phosphorylation of protein:
- EIF2S1 (PMID 20876807)
- SIRT1 (PMID 33073877)

The compound results in decreased phosphorylation of protein:
- MAPK1, MAPK3 (PMID 16470222)

The compound results in decreased expression of:
- MIR221, MIR222 (PMID 25517390)

The compound results in decreased localization of protein:
- RHOA, RHOC (PMID 18172863)

The compound results in increased localization of protein:
- RHOB (PMID 18172863)
- SREBF2 (PMID 11728391)

The compound results in increased secretion of protein:
- BMP2 (PMID 16470222)

The compound results in increased expression of protein modified form:
- FASLG (PMID 15063428)

The compound affects the expression of mRNA:
- VEGFD (PMID 16410222)

Interactions in context:
- [Rosiglitazone co-treated with the compound] results in increased expression of ABCA1 protein (PMID 15183127)
- ABCB1 alternative form affects the reaction [CYP3A4 polymorphism affects the susceptibility to the compound] (PMID 19802823)
- ABCB1 protein results in increased transport of the compound (PMID 10751037, 15616150)
- ABCB1 protein results in increased transport of the compound analog (PMID 15616150)
- the compound analog inhibits the reaction [ABCB1 protein results in increased transport of calcein AM] (PMID 15616150)
- the compound inhibits the reaction [ABCB11 protein affects the import of Taurocholic Acid] (PMID 15901796)
- the compound inhibits the reaction [ABCB11 protein results in increased transport of Taurocholic Acid] (PMID 24014644)
- ABCC2 protein binds to and results in increased uptake of the compound analog (PMID 23562342)
- the compound analog inhibits the reaction [ABCC2 protein binds to and results in increased uptake of 5(6)-carboxy-2',7'-dichlorofluorescein] (PMID 23562342)
- the compound analog inhibits the reaction [ABCC2 protein results in increased transport of calcein AM] (PMID 15616150)
- [the compound co-treated with Celecoxib] results in decreased phosphorylation of AKT1 protein (PMID 18172863)
- the compound results in decreased expression of and results in decreased phosphorylation of AKT1 protein (PMID 29630879)
- the compound results in decreased expression of and results in decreased secretion of APOB protein (PMID 12612140)
- [Bezafibrate co-treated with Enalapril co-treated with Dipyridamole co-treated with the compound co-treated with Valsartan] results in decreased expression of APOE protein (PMID 19603250)
- 2-tert-butylhydroquinone inhibits the reaction [the compound results in decreased expression of BCL2 protein] (PMID 31423616)
- RHOA mutant form inhibits the reaction [the compound results in decreased expression of BCL2 protein] (PMID 16470222)
- 2-tert-butylhydroquinone inhibits the reaction [the compound results in increased cleavage of CASP3 protein] (PMID 31423616)
- [the compound co-treated with Celecoxib] results in increased cleavage of and results in increased activity of CASP3 protein (PMID 18172863)
- bafilomycin A1 promotes the reaction [the compound results in increased cleavage of CASP3 protein] (PMID 20876807)
- geranylgeranyl pyrophosphate inhibits the reaction [the compound results in increased activity of CASP3 protein] (PMID 16470222)
- Mevalonic Acid inhibits the reaction [the compound results in increased activity of CASP3 protein] (PMID 16470222)
- RHOA protein inhibits the reaction [the compound results in increased activity of CASP3 protein] (PMID 16470222)
- [the compound co-treated with Celecoxib] results in increased cleavage of CASP8 protein (PMID 18172863)
- [the compound co-treated with Celecoxib] results in increased cleavage of CASP9 protein (PMID 18172863)
- the compound inhibits the reaction [TNF results in increased expression of CCL2 mRNA] (PMID 12117737)
- the compound results in decreased expression of and results in decreased secretion of CCL2 protein (PMID 12117737)
- Mevalonic Acid inhibits the reaction [the compound inhibits the reaction [TNF results in increased expression of CCL2 mRNA]] (PMID 12117737)
- Mevalonic Acid inhibits the reaction [the compound results in decreased expression of CCL2 mRNA] (PMID 12117737)
- the compound inhibits the reaction [Rosiglitazone results in increased expression of CD36 mRNA] (PMID 15183127, 16386711)
- the compound inhibits the reaction [Rosiglitazone results in increased expression of CD36 protein] (PMID 15183127, 16386711)
- [Poly I-C co-treated with the compound] results in decreased expression of CDC42 mRNA (PMID 34696514)
- [the compound co-treated with Celecoxib] results in increased expression of CDKN1A protein (PMID 18172863)
- CDKN1A protein mutant form inhibits the reaction [the compound results in increased cleavage of PARP1 protein] (PMID 20876807)
- [the compound co-treated with Celecoxib] results in increased expression of CDKN1B protein (PMID 18172863)
- [the compound co-treated with Amlodipine] results in decreased expression of CRP protein (PMID 18389332)
- the compound inhibits the reaction [Lipopolysaccharides results in increased expression of CRP mRNA] (PMID 21584495)
- the compound inhibits the reaction [Lipopolysaccharides results in increased expression of CRP protein] (PMID 21584495)
- the compound inhibits the reaction [Air Pollutants results in increased expression of CSF2 mRNA] (PMID 19482827)
- the compound inhibits the reaction [Air Pollutants results in increased expression of CSF2 protein] (PMID 19482827)
- the compound inhibits the reaction [Particulate Matter results in increased expression of CSF2 mRNA] (PMID 19482827)
- the compound inhibits the reaction [Particulate Matter results in increased expression of CSF2 protein] (PMID 19482827)
- the compound inhibits the reaction [Air Pollutants results in increased expression of CXCL8 mRNA] (PMID 19482827)
- the compound inhibits the reaction [Air Pollutants results in increased expression of CXCL8 protein] (PMID 19482827)
- the compound inhibits the reaction [Particulate Matter results in increased expression of CXCL8 mRNA] (PMID 19482827)
- the compound inhibits the reaction [Particulate Matter results in increased expression of CXCL8 protein] (PMID 19482827)
- the compound inhibits the reaction [TNF results in increased expression of CXCL8 mRNA] (PMID 12117737)
- the compound promotes the reaction [Lipopolysaccharides results in increased secretion of CXCL8 protein] (PMID 16387846)
- the compound results in decreased expression of and results in decreased secretion of CXCL8 protein (PMID 12117737)
- Mevalonic Acid inhibits the reaction [the compound inhibits the reaction [TNF results in increased expression of CXCL8 mRNA]] (PMID 12117737)
- Mevalonic Acid inhibits the reaction [the compound results in decreased expression of CXCL8 mRNA] (PMID 12117737)
- 2-tert-butylhydroquinone inhibits the reaction [the compound affects the localization of CYCS protein] (PMID 31423616)
- the compound inhibits the reaction [CYP3A4 protein affects the metabolism of Midazolam] (PMID 16029222)
- CYP3A4 polymorphism affects the susceptibility to the compound (PMID 18528690, 19802823)
- CYP3A4 protein affects the metabolism of the compound (PMID 15963098, 16011971)
- CYP3A4 protein results in increased metabolism of the compound (PMID 18846481)
- CYP3A51P gene polymorphism affects the susceptibility to the compound (PMID 20519697)
- DSCC1 protein affects the susceptibility to the compound (PMID 35926565)
- EIF2AK3 mutant form inhibits the reaction [the compound results in increased phosphorylation of EIF2S1 protein] (PMID 20876807)
- EIF2AK3 results in increased susceptibility to the compound (PMID 20876807)
- 4-phenylbutyric acid inhibits the reaction [the compound results in increased phosphorylation of EIF2S1 protein] (PMID 20876807)
- the compound inhibits the reaction [TNF protein results in decreased expression of and results in decreased secretion of FASLG protein modified form] (PMID 15063428)
- [the compound co-treated with NR1I2 protein] results in increased expression of G6PC1 mRNA (PMID 24204015)
- NR1I2 protein promotes the reaction [the compound results in decreased expression of GCK protein] (PMID 26616219)
- the compound results in increased expression of and results in increased activity of HMGCR protein (PMID 9512650)
- the compound inhibits the reaction [TNF results in increased expression of ICAM1] (PMID 12615677)
- the compound inhibits the reaction [Air Pollutants results in increased expression of IL1B mRNA] (PMID 19482827)
- the compound inhibits the reaction [Air Pollutants results in increased expression of IL1B protein] (PMID 19482827)
- the compound inhibits the reaction [Particulate Matter results in increased expression of IL1B mRNA] (PMID 19482827)
- the compound inhibits the reaction [Particulate Matter results in increased expression of IL1B protein] (PMID 19482827)
- the compound inhibits the reaction [Air Pollutants results in increased expression of IL6 mRNA] (PMID 19482827)
- the compound inhibits the reaction [Air Pollutants results in increased expression of IL6 protein] (PMID 19482827)
- the compound inhibits the reaction [Particulate Matter results in increased expression of IL6 mRNA] (PMID 19482827)
- the compound inhibits the reaction [Particulate Matter results in increased expression of IL6 protein] (PMID 19482827)
- the compound inhibits the reaction [TNF results in increased expression of IL6 mRNA] (PMID 12117737)
- the compound promotes the reaction [Lipopolysaccharides results in increased secretion of IL6 protein] (PMID 16387846)
- the compound results in decreased expression of and results in decreased secretion of IL6 protein (PMID 12117737)
- Mevalonic Acid inhibits the reaction [the compound inhibits the reaction [TNF results in increased expression of IL6 mRNA]] (PMID 12117737)
- Mevalonic Acid inhibits the reaction [the compound results in decreased expression of IL6 mRNA] (PMID 12117737)
- [the compound co-treated with Enalapril] results in decreased expression of IRAK1 mRNA (PMID 20524934)
- [the compound co-treated with Telmisartan] results in decreased expression of IRAK1 mRNA (PMID 20524934)
- the compound results in increased expression of [ITGA2 protein binds to ITGB1 protein] (PMID 12500026)
- geranylgeraniol inhibits the reaction [the compound results in increased expression of [ITGA2 protein binds to ITGB1 protein]] (PMID 12500026)
- Mevalonic Acid inhibits the reaction [the compound results in increased expression of [ITGA2 protein binds to ITGB1 protein]] (PMID 12500026)
- the compound inhibits the reaction [TNF results in increased expression of ITGAL] (PMID 12615677)
- Mevalonic Acid inhibits the reaction [the compound results in increased expression of ITGB1 mRNA] (PMID 12500026)
- the compound inhibits the reaction [TNF results in increased expression of ITGB2] (PMID 12615677)
- [the compound co-treated with Celecoxib] results in increased expression of JUN protein (PMID 18172863)
- the compound results in increased phosphorylation of and results in increased activity of JUN protein (PMID 18172863)
- Celecoxib promotes the reaction [the compound results in increased phosphorylation of and results in increased activity of JUN protein] (PMID 18172863)
- KIF6 polymorphism results in increased susceptibility to the compound (PMID 21943003)
- [Ivermectin co-treated with the compound] affects the localization of KPNA2 protein (PMID 34696514)
- the compound inhibits the reaction [Poly I-C results in increased expression of KPNA7 mRNA] (PMID 34696514)
- geranylgeranyl pyrophosphate inhibits the reaction [the compound results in decreased phosphorylation of MAPK1 protein] (PMID 16470222)
- Mevalonic Acid inhibits the reaction [the compound results in decreased phosphorylation of MAPK1 protein] (PMID 16470222)
- RHOA mutant form inhibits the reaction [the compound results in decreased phosphorylation of MAPK1 protein] (PMID 16470222)
- the compound inhibits the reaction [Homocysteine results in increased phosphorylation of MAPK14 protein] (PMID 19767766, 20018284)
- geranylgeranyl pyrophosphate inhibits the reaction [the compound results in decreased phosphorylation of MAPK3 protein] (PMID 16470222)
- Mevalonic Acid inhibits the reaction [the compound results in decreased phosphorylation of MAPK3 protein] (PMID 16470222)
- RHOA mutant form inhibits the reaction [the compound results in decreased phosphorylation of MAPK3 protein] (PMID 16470222)
- [the compound co-treated with Enalapril] results in decreased expression of MIR146A (PMID 20524934)
- [the compound co-treated with Telmisartan] results in decreased expression of MIR146A (PMID 20524934)
- [the compound co-treated with Enalapril] results in decreased expression of MIR146B (PMID 20524934)
- [the compound co-treated with Telmisartan] results in decreased expression of MIR146B (PMID 20524934)
- the compound inhibits the reaction [Tetradecanoylphorbol Acetate results in increased activity of MMP9 protein] (PMID 26614570)
- the compound inhibits the reaction [Tetradecanoylphorbol Acetate results in increased secretion of MMP9 protein] (PMID 15728660)
- Sildenafil Citrate promotes the reaction [the compound inhibits the reaction [Tetradecanoylphorbol Acetate results in increased activity of MMP9 protein]] (PMID 26614570)
- [Rosiglitazone co-treated with the compound] results in increased expression of MSR1 mRNA (PMID 15183127)
- 2-tert-butylhydroquinone inhibits the reaction [the compound results in decreased expression of NFE2L2 protein] (PMID 31423616)
- the compound results in increased expression of and affects the localization of and results in increased activity of NFE2L2 protein (PMID 38484826)
- the compound inhibits the reaction [Poly I-C results in increased expression of NFKB1 mRNA] (PMID 34696514)
- [Ivermectin co-treated with the compound] inhibits the reaction [Poly I-C results in increased expression of NFKB1 mRNA] (PMID 34696514)
- the compound inhibits the reaction [lipopolysaccharide, E coli O55-B5 results in decreased expression of NOS3 mRNA] (PMID 21585521)
- the compound inhibits the reaction [lipopolysaccharide, E coli O55-B5 results in decreased expression of NOS3 protein] (PMID 21585521)
- Melatonin promotes the reaction [the compound inhibits the reaction [lipopolysaccharide, E coli O55-B5 results in decreased expression of NOS3 protein]] (PMID 21585521)
- NOS3 promoter SNP affects the susceptibility to the compound (PMID 16962929)
- the compound inhibits the reaction [Homocysteine results in increased expression of NOX4 mRNA] (PMID 20018284)
- [the compound co-treated with NR1I2 protein] results in increased expression of SGK2 mRNA (PMID 24204015)
- NR1I2 protein promotes the reaction [the compound results in decreased expression of SLC2A2 protein] (PMID 26616219)
- 2-tert-butylhydroquinone inhibits the reaction [the compound results in increased cleavage of PARP1 protein] (PMID 31423616)
- [the compound co-treated with Celecoxib] results in increased cleavage of PARP1 protein (PMID 18172863)
- bafilomycin A1 promotes the reaction [the compound results in increased cleavage of PARP1 protein] (PMID 20876807)
- [the compound co-treated with Celecoxib] results in decreased phosphorylation of and results in decreased expression of PDPK1 protein (PMID 18172863)
- PON1 gene polymorphism affects the reaction [the compound results in increased abundance of Cholesterol, HDL] (PMID 16238680)
- PON1 gene SNP affects the reaction [the compound results in increased abundance of Cholesterol, HDL] (PMID 16238680)
- PON1 protein affects the reaction [the compound results in increased abundance of Cholesterol, HDL] (PMID 16238680)
- the compound inhibits the reaction [Glucose results in increased localization of RAC1 protein] (PMID 17279352)
- geranylgeranyl pyrophosphate inhibits the reaction [the compound inhibits the reaction [Glucose results in increased localization of RAC1 protein]] (PMID 17279352)
- [Poly I-C co-treated with the compound] results in decreased expression of RAC1 mRNA (PMID 34696514)
- [the compound co-treated with Celecoxib] results in decreased expression of RB1 protein modified form (PMID 18172863)
- [the compound co-treated with Celecoxib] results in increased expression of RB1 protein (PMID 18172863)
- the compound results in increased localization of and results in decreased prenylation of RHOA protein (PMID 16470222)
- Celecoxib promotes the reaction [the compound results in decreased localization of RHOA protein] (PMID 18172863)
- Celecoxib promotes the reaction [the compound results in increased expression of RHOA protein] (PMID 18172863)
- geranylgeranyl pyrophosphate inhibits the reaction [the compound results in decreased activity of RHOA protein] (PMID 16470222)
- geranylgeranyl pyrophosphate inhibits the reaction [the compound results in increased localization of RHOA protein] (PMID 16470222)
- Mevalonic Acid inhibits the reaction [the compound results in decreased activity of RHOA protein] (PMID 16470222)
- Mevalonic Acid inhibits the reaction [the compound results in increased localization of RHOA protein] (PMID 16470222)
- [Poly I-C co-treated with the compound co-treated with Ivermectin] results in increased expression of RHOA mRNA (PMID 34696514)
- [Poly I-C co-treated with the compound] results in increased expression of RHOA mRNA (PMID 34696514)
- [the compound co-treated with Celecoxib] results in increased localization of RHOB protein (PMID 18172863)
- Celecoxib promotes the reaction [the compound results in increased expression of RHOB protein] (PMID 18172863)
- Celecoxib promotes the reaction [the compound results in decreased localization of RHOC protein] (PMID 18172863)
- Celecoxib promotes the reaction [the compound results in increased expression of RHOC protein] (PMID 18172863)
- [Rosiglitazone co-treated with the compound] results in increased expression of SCARB1 protein (PMID 15183127)
- the compound inhibits the reaction [SLC22A1 protein results in increased uptake of 1-Methyl-4-phenylpyridinium] (PMID 21641380)
- the compound inhibits the reaction [SLC22A3 protein results in increased uptake of 1-Methyl-4-phenylpyridinium] (PMID 21641380)
- the compound inhibits the reaction [SLC22A5 protein results in increased uptake of Carnitine] (PMID 21641380)
- Apigenin inhibits the reaction [SLCO1B1 protein results in increased import of the compound] (PMID 22394605)
- the compound inhibits the reaction [SLCO1B1 protein results in increased transport of estradiol-17 beta-glucuronide] (PMID 15616150)
- glimepiride inhibits the reaction [SLCO1B1 protein results in increased uptake of the compound] (PMID 23121773)
- Glyburide inhibits the reaction [SLCO1B1 protein results in increased uptake of the compound] (PMID 23121773)
- kaempferol inhibits the reaction [SLCO1B1 protein results in increased import of the compound] (PMID 22394605)
- Nateglinide inhibits the reaction [SLCO1B1 protein results in increased uptake of the compound] (PMID 23121773)
- Pioglitazone inhibits the reaction [SLCO1B1 protein results in increased uptake of the compound] (PMID 23121773)
- Quercetin inhibits the reaction [SLCO1B1 protein results in increased import of the compound] (PMID 22394605)
- repaglinide inhibits the reaction [SLCO1B1 protein results in increased uptake of the compound] (PMID 23121773)
- Rosiglitazone inhibits the reaction [SLCO1B1 protein results in increased uptake of the compound] (PMID 23121773)
- SLCO1B1 gene SNP results in decreased transport of the compound (PMID 15970799)
- SLCO1B1 protein results in increased import of the compound (PMID 22394605)
- SLCO1B1 protein results in increased uptake of the compound (PMID 23121773, 25106415)
- Sulfobromophthalein inhibits the reaction [SLCO1B1 protein results in increased uptake of the compound] (PMID 25106415)
- glimepiride affects the reaction [SLCO1B3 protein results in increased uptake of the compound] (PMID 23121773)
- Glyburide inhibits the reaction [SLCO1B3 protein results in increased uptake of the compound] (PMID 23121773)
- Nateglinide inhibits the reaction [SLCO1B3 protein results in increased uptake of the compound] (PMID 23121773)
- repaglinide inhibits the reaction [SLCO1B3 protein results in increased uptake of the compound] (PMID 23121773)
- Rosiglitazone inhibits the reaction [SLCO1B3 protein results in increased uptake of the compound] (PMID 23121773)
- SLCO1B3 protein results in increased uptake of the compound (PMID 23121773, 25106415)
- Sulfobromophthalein inhibits the reaction [SLCO1B3 protein results in increased uptake of the compound] (PMID 25106415)
- glimepiride inhibits the reaction [SLCO2B1 protein results in increased uptake of the compound] (PMID 23121773)
- Glyburide inhibits the reaction [SLCO2B1 protein results in increased uptake of the compound] (PMID 23121773)
- Nateglinide inhibits the reaction [SLCO2B1 protein results in increased uptake of the compound] (PMID 23121773)
- repaglinide inhibits the reaction [SLCO2B1 protein results in increased uptake of the compound] (PMID 23121773)
- Rosiglitazone inhibits the reaction [SLCO2B1 protein results in increased uptake of the compound] (PMID 23121773)

Compound: Atorvastatin (MeSH D000069059)
